CYP27A1 protein (gene CYP27A1, UniProt A4FV92, BMDBP01515)

Organism: Bos taurus
Type: enzyme
General function: Secondary metabolites biosynthesis, transport and catabolism

Associated metabolites:
Iron; Heme